Relations of Homo sapiens AIPL1 in Comparative Toxicogenomics Database, through Pathway Commons

AIPL1 is affected by 5-aza-2'-deoxycytidine [PMID 23300844]; Aflatoxin B2 alpha [PMID 30157460]; Lactic Acid [PMID 30851411]; aflatoxin B1 [PMID 30157460]; benzo[a]pyrene [PMID 27901495]; benzo[e]pyrene [PMID 30157460]; cisplatin [PMID 23300844]; cobalt dichloride [PMID 20105288]; methapyrilene [PMID 30157460]; tamoxifen [PMID 15849065]; testosterone [PMID 33359661].